S-adenosyl-L-methionine biosynthesis in Thermococcus kodakarensis (strain ATCC BAA-918 / JCM 12380 / KOD1) (Pyrococcus kodakaraensis (strain KOD1))

Class: Amino-acid biosynthesis

Sub-pathway: S-adenosyl-L-methionine from L-methionine
Step 1 of 1: S-adenosylmethionine synthase, gene mat (TK0545), UniProt Q5JF22, EC 2.5.1.6
  L-methionine + ATP + H2O = S-adenosyl-L-methionine + phosphate + diphosphate [RHEA:21080]
  Cofactors: Mg(2+)
  Evidence for the pathway: by sequence model
